acl-3, Protein ACL-3 (Caenorhabditis elegans)

Lipid-related gene in the LIPID MAPS Proteome Database (LMP007992). Gene ID 178095. UniProt Q23598.

Synonyms: CELE_ZK809.2
GO function: transferase activity, transferring acyl groups (IEA)
GO process: phospholipid metabolic process (IEA)
Domains: Phospholipid/glycerol acyltransferase; Tafazzin